Drug group: Tamsulosin
KEGG drug group DG00490

[Class]
* Cardiovascular agent
* DG01466  Adrenergic receptor antagonist
* DG01465  alpha-Adrenergic receptor antagonist
* DG01457  alpha1-Adrenergic receptor antagonist

[Members]
* D08560  Tamsulosin (INN)
* D01024  Tamsulosin hydrochloride (JP18/USP)  <JP/US>

[Comment]
* ATC code: G04CA02
